Target: NTAQ1
Organism: Homo sapiens
Identifier: Q96HA8
Protein name: Protein N-terminal glutamine amidohydrolase

Regulation collected from pathway and interaction resources:
Binding partners, no direction known: ACTB [InnateDB, IntAct; PMID 25416956, 29892012, 31515488]; ACTG1 [HuRI, InnateDB, IntAct; PMID 25416956, 31515488, 32296183]; ASL [HuRI, InnateDB, IntAct; PMID 25416956, 31515488, 32296183]; BIRC2 [HINT, InnateDB, IntAct; PMID 33961781, 25416956, 31515488]; BLMH [InnateDB, IntAct; PMID 25416956, 31515488]; BLOC1S6 [HPRD, SPIKE; PMID 16189514]; BTBD1 [HINT, HuRI, IntAct; PMID 33961781, 32296183]; CBFA2T2 [HPRD, SPIKE; PMID 16189514, 17145710]; CBY2 [HuRI, IntAct; PMID 27107012, 32296183]; CDA [HuRI, IntAct; PMID 25416956, 31515488, 32296183]; CEP55 [HuRI, IntAct; PMID 27107012, 32296183]; COG6 [HuRI, IntAct; PMID 27107012, 32296183]; COIL [HPRD, IntAct, Lit-BM-17, SPIKE; PMID 16713569, 27107012]; CRYAA [HuRI, IntAct; PMID 25416956, 31515488, 32296183]; DCTPP1 [HPRD, HuRI, IntAct, SPIKE; PMID 16189514, 31515488, 32296183]; EIF2B1 [HuRI, IntAct; PMID 25416956, 31515488, 32296183]; GAS7 [HuRI, IntAct; PMID 25416956, 27107012, 31515488, 32296183]; GMDS [HuRI, IntAct; PMID 25416956, 32296183]; GNMT [HuRI, IntAct; PMID 31515488, 32296183]; HPRT1 [HPRD, HuRI, IntAct, SPIKE; PMID 16189514, 19060904, 25416956, 31515488, 32296183, 17145710]; HSD17B14 [HPRD, HuRI, IntAct, SPIKE; PMID 16189514, 19060904, 25416956, 27107012, 31515488, 32296183, 17145710]; JUP [HPRD, IntAct, SPIKE; PMID 16189514, 19060904, 17145710]; KLHL12 [HuRI, IntAct; PMID 25416956, 27107012, 32296183]; KRTAP5-9 [HuRI, IntAct; PMID 25416956, 32296183]; KRTAP9-2 [HuRI, IntAct; PMID 25416956, 32296183]; MDFI [HPRD, SPIKE; PMID 16189514, 17145710]; MTUS2 [HuRI, IntAct; PMID 27107012, 32296183]; NAGK [HuRI, IntAct; PMID 27107012, 32296183]; NECAB2 [HPRD, HuRI, IntAct, SPIKE; PMID 16189514, 25416956, 27107012, 32296183]; NME1 [HPRD, HuRI, IntAct, SPIKE; PMID 16189514, 19060904, 31515488, 32296183, 17145710]
Binding partners, no direction known: NT5C1A [HuRI, IntAct; PMID 25416956, 31515488, 32296183]; PCBD1 [HPRD, HuRI, IntAct, SPIKE; PMID 16189514, 32296183, 17145710]; PLA2G10 [HINT, HuRI, IntAct; PMID 33961781, 32296183]; PNMA5 [HuRI, IntAct; PMID 25416956, 31515488, 32296183]; PPCDC [HuRI, IntAct; PMID 25416956, 32296183]; PSME3 [HuRI, IntAct; PMID 27107012, 32296183]; RABAC1 [HPRD, HuRI, IntAct, SPIKE; PMID 16189514, 19060904, 25416956, 32296183, 17145710]; RAD54L [HINT, IntAct; PMID 33961781, 25416956]; RBBP8 [HPRD, SPIKE; PMID 16189514, 17145710]; ROPN1 [HuRI, IntAct; PMID 27107012, 32296183]; RPIA [HPRD, HuRI, IntAct, SPIKE; PMID 16189514, 25416956, 31515488, 32296183, 17145710]; SFN [HPRD, HuRI, IntAct, SPIKE; PMID 16189514, 32296183, 17145710]; SMN1 [HPRD, SPIKE; PMID 16189514, 17145710]; TCL1A [HuRI, IntAct; PMID 27107012, 32296183]; THAP1 [HuRI, IntAct; PMID 21516116, 25416956, 31515488, 32296183]; TLE5 [HuRI, IntAct; PMID 27107012, 32296183]; TRIM27 [HuRI, IntAct; PMID 25416956, 32296183]; TRIM54 [HuRI, IntAct; PMID 25416956, 32296183]; TRIP13 [HPRD, IntAct, SPIKE; PMID 16189514, 19060904]; TSC22D1 [HuRI, IntAct; PMID 25416956, 31515488]; VCP [HuRI, IntAct; PMID 25416956, 32296183]; XIAP [HPRD, IntAct, SPIKE; PMID 16189514, 27107012, 31515488, 17145710]

Intercellular roles and location: intracellular